Reaction: (1R,2S)-naphthalene 1,2-oxide hydrolase
KEGG reaction R07013

## Equation
(1R,2S)-Naphthalene 1,2-oxide + H2O <=> 1,2-Dihydronaphthalene-1,2-diol

## Compounds
  H2O (C00001, H2O)
  1,2-Dihydronaphthalene-1,2-diol (C06205, C10H10O2)
  (1R,2S)-Naphthalene 1,2-oxide (C14786, C10H8O)

## Substrate-product pairs
  1,2-Dihydronaphthalene-1,2-diol / (1R,2S)-Naphthalene 1,2-oxide (RC01728)

## Pathways
  Metabolism of xenobiotics by cytochrome P450 (map00980)

## Enzymes
  and (EC 3.3.2.9)

## Orthologs
  microsomal epoxide hydrolase (EPHX1, K01253): human EPHX1
